Energy‐generating metabolic pathways and their regulators in Tregs
Regulatory T cell metabolism at the intersection between autoimmune diseases and cancer. Henry Kurniawan, et al. Eur J Immunol. 2020 Nov;50(11):1626-1642. PMC7756807, Figure 1

Schematic diagram of energy‐generating metabolic pathways and their regulators in Tregs. Upon TCR engagement and CD28 co‐stimulation, glucose enters the Tregs via the Glut‐1 transporter and is converted via glycolysis into pyruvate in the cytoplasm. Pyruvate enters the mitochondria and is converted into acetyl‐CoA, which drives the TCA cycle and thus energy production via oxidative phosphorylation (OXPHOS). OXPHOS is an efficient but slow route of cellular ATP production, and also generates ROS as by‐products. Under anaerobic conditions, cytosolic pyruvate is converted into lactate, generating less ATP. Depending on a cell's requirements, glucose entering the cell can also drive nucleotide and NADPH synthesis via the pentose phosphate pathway (PPP). Serine either enters the cell from the extracellular space or is synthesized from 3‐phosphoglycerate (3PG) generated from cytosolic glucose. This serine then either enters one‐carbon metabolism (1CM) to produce one‐carbon (1C) building blocks for anabolism, or generates the ROS scavenger glutathione (GSH). Lipids enter T cells via the CD36 transporter and then move to the mitochondria where the β‐oxidation (βox) of fatty acids (FA) is initiated. FA oxidation (FAO) generates acetyl‐CoA, which enters the TCA cycle to drive OXPHOS and provide energy. The TCA cycle metabolite citrate can be shuttled out of the mitochondria and converted back into cytosolic oxaloacetate (OAA) and acetyl‐CoA. The latter can be used for protein acetylation, cholesterol synthesis via the mevalonate pathway, and FA synthesis. Lastly, glutamine enters T cells, enters the mitochondria, and is converted into glutamate and α‐ketoglutarate (α‐KG). This α‐KG enters the TCA cycle to drive OXPHOS.

Candidate Homo sapiens genes, from OCR of the figure and alias matching: CD36
